An enzyme

## Reaction
  a (3R)-3-hydroxyacyl-[acyl-carrier protein] = a trans-2-enoyl-[acyl-carrier protein] + H2O

## Reactions in KEGG
  (3R)-3-Hydroxybutanoyl-[acyl-carrier protein] <=> But-2-enoyl-[acyl-carrier protein] + H2O (R04428)
  (3R)-3-Hydroxydecanoyl-[acyl-carrier protein] <=> trans-Dec-2-enoyl-[acp] + H2O (R04535)
  (3R)-3-Hydroxyoctanoyl-[acyl-carrier protein] <=> trans-Oct-2-enoyl-[acp] + H2O (R04537)
  (3R)-3-Hydroxypalmitoyl-[acyl-carrier protein] <=> trans-Hexadec-2-enoyl-[acp] + H2O (R04544)
  (3R)-3-Hydroxytetradecanoyl-[acyl-carrier protein] <=> trans-Tetradec-2-enoyl-[acp] + H2O (R04568)
  (3R)-3-Hydroxyhexanoyl-[acyl-carrier protein] <=> trans-Hex-2-enoyl-[acp] + H2O (R04954)
  (3R)-3-Hydroxydodecanoyl-[acyl-carrier protein] <=> trans-Dodec-2-enoyl-[acp] + H2O (R04965)
  3-Hydroxyglutaryl-[acp] methyl ester <=> Enoylglutaryl-[acp] methyl ester + H2O (R10117)
  3-Hydroxypimeloyl-[acp] methyl ester <=> Enoylpimeloyl-[acp] methyl ester + H2O (R10121)
  (3R)-3-Hydroxyacyl-[acyl-carrier protein] <=> trans-2,3-Dehydroacyl-[acyl-carrier protein] + H2O (R10208)

## Substrates
  (3R)-3-hydroxyacyl-[acyl-carrier protein]

## Products
  trans-2-enoyl-[acyl-carrier protein]; H2O

## Pathways
  Fatty acid biosynthesis (map00061)
  Biotin metabolism (map00780)
  Metabolic pathways (map01100)

This enzyme is 3-hydroxyacyl-[acyl-carrier-protein] dehydratase.
EC 4.2.1.59
Class: Lyases > Carbon-oxygen lyases > Hydro-lyases
Systematic name: (3R)-3-hydroxyacyl-[acyl-carrier protein] hydro-lyase (trans-2-enoyl-[acyl-carrier protein]-forming)
Also called: fabZ (gene name); fabA (gene name); D-3-hydroxyoctanoyl-[acyl carrier protein] dehydratase; D-3-hydroxyoctanoyl-acyl carrier protein dehydratase; beta-hydroxyoctanoyl-acyl carrier protein dehydrase; beta-hydroxyoctanoyl thioester dehydratase; beta-hydroxyoctanoyl-ACP-dehydrase; (3R)-3-hydroxyoctanoyl-[acyl-carrier-protein] hydro-lyase; (3R)-3-hydroxyoctanoyl-[acyl-carrier-protein] hydro-lyase (oct-2-enoyl-[acyl-carrier protein]-forming); 3-hydroxyoctanoyl-[acyl-carrier-protein] dehydratase

## Comment
  This enzyme is responsible for the dehydration step of the dissociated (type II) fatty-acid biosynthesis system that occurs in plants and bacteria. The enzyme uses fatty acyl thioesters of ACP in vivo. Different forms of the enzyme may have preferences for substrates with different chain length. For example, the activity of FabZ, the ubiquitous enzyme in bacteria, decreases with increasing chain length. Gram-negative bacteria that produce unsaturated fatty acids, such as Escherichia coli, have another form (FabA) that prefers intermediate chain length, and also catalyses EC 5.3.3.14, trans-2-decenoyl-[acyl-carrier protein] isomerase. Despite the differences both forms can catalyse all steps leading to the synthesis of palmitate (C16:0). FabZ, but not FabA, can also accept unsaturated substrates [4].

## Orthologs
  3-hydroxyacyl-[acyl-carrier-protein] dehydratase (fabZ, K02372): Arabidopsis AT2G22230, AT5G10160; E. coli fabZ
  3-hydroxyacyl-[acyl-carrier protein] dehydratase / trans-2-decenoyl-[acyl-carrier protein] isomerase (fabA, K01716): E. coli fabA
  UDP-3-O-[3-hydroxymyristoyl] N-acetylglucosamine deacetylase / 3-hydroxyacyl-[acyl-carrier-protein] dehydratase (lpxC-fabZ, K16363)

## History
  EC 4.2.1.59 created 1972, modified 2012

## References
  Mizugaki M et al. Intermediate- and long-chain beta-hydroxyacyl-ACP dehydrases from E. coli fatty acid synthetase. Biochem Biophys Res Commun 33:520-7 (1968) PMID:4881058
  Sharma A et al. Crystallization and preliminary X-ray analysis of beta-hydroxydecanoyl thiol ester dehydrase from Escherichia coli. J Biol Chem 265:5110-2 (1990) PMID:2180957
  Mohan S et al. An Escherichia coli gene (FabZ) encoding (3R)-hydroxymyristoyl acyl carrier protein dehydrase. Relation to fabA and suppression of mutations in lipid A biosynthesis. J Biol Chem 269:32896-903 (1994) PMID:7806516
  Heath RJ and Rock CO. Roles of the FabA and FabZ beta-hydroxyacyl-acyl carrier protein dehydratases in Escherichia coli fatty acid biosynthesis. J Biol Chem 271:27795-801 (1996) PMID:8910376
